Pathway figure: Network-Based Identification of Smoking-Associated Gene Signature for Lung Cancer
Paper: Network-Based Identification of Smoking-Associated Gene Signature for Lung Cancer. Ying-Wooi Wan, et al. Proceedings (IEEE Int Conf Bioinformatics Biomed). 2010 Dec;2010:479-484. PMC4429297, F4
Possible Homo sapiens genes, matched automatically to the figure's text: EGF, LTF, GPRC5C, CRTAC1, SEMA3C, E2F3, EGFR, KRAS, ABCA3, CYP3A4, PIGN, E2F5

Caption: Gene co-expression patterns specific to smokers (A) and non-smokers (B) derived by the implication network algorithm (P < 0.05) commonly present in both training and test sets. The biological interpretation of the implication relations are described in (C). Interactions reported in literature were also retrieved from Pathway Studio (D).
